Caption: Representative chemical structures and CTC biosynthetic pathway. (A) Chemical structures of minocycline and tigecycline. (B) The deduced biosynthetic pathway of CTC based on previous studies of OTC. Significant intermediates during the synthetic process are shown. Chemical structures of DMTC and DMCTC accumulated in ΔctcK mutant strain are highlighted in the dotted rectangular box.
Paper: Metabolic engineering of a methyltransferase for production of drug precursors demecycline and demeclocycline in Streptomyces aureofaciens. Weinan Yang, et al. Synth Syst Biotechnol. 2020 Sep;5(3):121-130. PMC7320239, Fig. 1
Pathway figure: Representative chemical structures and CTC biosynthetic pathway
